Caption: Perception and transduction of cytokinin (CK) and ethylene (ET) signals in the model plant Arabidopsis. (A) The cytokinin signaling pathway. The perception of CKs in Arabidopsis primarily involves the perception of these hormones by dimerized receptors such as the CRE1 receptor via the cyclase/histidine kinase-associated sensing extracellular (CHASE) domain. CRE1 then auto-phosphorylates (histidine kinase (HK) activity) and immediately transfers its phosphate group to the conserved histidine of a protein belonging to the histidine-containing phosphotransfer (HPt) family. This small protein then acts as a cytoplasm-to-nucleus shuttle and in turn phosphorylates a type B response regulator, which, when activated, positively regulates the transcription of response genes to the CK signal. (B) The ET signaling pathway. Ethylene molecules are detected by ethylene receptors (epitomized here by ETR1) with ethylene binding to the three transmembrane helices (in sky blue). Binding of ET to the dimerized ETR1 receptor downregulates its activity. In the absence of ET, ETR1 activates the serine/threonine kinase CTR1. The CTR1 protein then phosphorylates the EIN2 protein located in the ER membrane, leading to the proteolysis of EIN2. In the presence of ET, ETR1 activity is reduced, leading to less CTR1 activity; this leads to lower phosphorylation and accumulation of EIN2 protein and subsequent activation of the EIN3 and related transcription factors. EIN3 then positively regulates the transcription of ET signal response genes. (C) The domain structure of the Arabidopsis ET (ETR1) and CK (CRE1) receptors.
Paper: Cytokinin and Ethylene Cell Signaling Pathways from Prokaryotes to Eukaryotes. Baptiste Bidon, et al. Cells. 2020 Nov;9(11):2526. PMC7700396, F1
Pathway figure: Perception and transduction of cytokinin (CK) and ethylene (ET) signals in the model plant Arabidopsis
